ModelSEED biochemistry: EC 1.3.1 (part 5 of 5)

577 reactions.

rxn02267 | 2-methyl-branched-chain-acyl-CoA:NAD+ 2-oxidoreductase | NADH + H+ + Tiglyl-CoA => NAD + 2-Methylbutyryl-CoA | EC 1.3.1.52; dG'0 -14.7 +/- 0.5 kcal/mol (eQuilibrator); KEGG R03169
rxn01194 | (3S,4R)-3,4-dihydroxycyclohexa-1,5-diene-1,4-dicarboxylate:NAD+ oxidoreductase | NAD + Terephthalate-1,2-cis-dihydrodiol => NADH + CO2 + Protocatechuate | EC 1.3.1.53; KEGG R01633; MetaCyc 1.3.1.53-RXN; Rhea 10744, 10745, 10746, 10747; also called (1R,2S)-dihydroxy-3,5-cyclohexadiene-1,4-dicarboxylate dehydrogenase; (3S,4R)-3,4-dihydroxycyclohexa-1,5-diene-1,4-dicarboxylate dehydrogenase; (3S,4R)-3,4-dihydroxycyclohexa-1,5-diene-1,4-dicarboxylate:NAD+; cis-4,5-dihydroxycyclohexa-1(6),2-diene-1,4-dicarboxylate:NAD+ oxidoreductase (decarboxylating)
rxn19448 | DCDPC-RXN.c | H2O + NAD + Terephthalate-1,2-cis-dihydrodiol => NADH + H+ + Protocatechuate + H2CO3 | EC 1.3.1.53; MetaCyc DCDPC-RXN
rxn03492 | precorrin-6Y:NADP+ oxidoreductase | NADP + Precorrin 6B <=> NADPH + H+ + Precorrin 6A | EC 1.3.1.54; KEGG R05150; MetaCyc 1.3.1.54-RXN; BiGG PC6AR; also called precorrin-6A reductase; precorrin-6B:NADP+ oxidoreductase; precorrin-6X reductase
rxn04050 | R05812 | NADPH + 2 H+ + Cobalt-precorrin 6 <=> NADP + Cobalt-precorrin 6B | EC 1.3.1.54; KEGG R05812; MetaCyc RXN-8765; BiGG COPREC6R, CPC6R; also called precorrin-6A reductase
rxn03554 | cis-3-phenylcyclohexa-3,5-diene-1,2-diol:NAD+ oxidoreductase | NAD + cis-2,3-Dihydro-2,3-dihydroxybiphenyl => NADH + H+ + 3-Phenylcatechol | EC 1.3.1.56; KEGG R05239; MetaCyc 1.3.1.56-RXN; Rhea 17033, 17034, 17035, 17036; also called 2,3-dihydro-2,3-dihydroxybiphenyl dehydrogenase; cis-2,3-dihydrobiphenyl-2,3-diol dehydrogenase
rxn03556 | cis-2,3-dihydro-2,3-dihydroxy-4'-chlorobiphenyl:NAD+ oxidoreductase | NAD + cis-2,3-Dihydro-2,3-dihydroxy-4'-chlorobiphenyl => NADH + H+ + 2,3-Dihydroxy-4'-chlorobiphenyl | EC 1.3.1.56; KEGG R05241
rxn43591 | unnamed reaction | NAD + (1S,2S)-3-phenoxycyclohexa-3,5-diene-1,2-diol => NADH + H+ + diphenyl ether 2,3-diol | EC 1.3.1.56; MetaCyc RXN-17340
rxn03619 | dihydrophloroglucinol:NADP+ oxidoreductase | NADP + Dihydrophloroglucinol <=> NADPH + Phloroglucinol | EC 1.3.1.57; KEGG R05308; MetaCyc R5-RXN; Rhea 10080, 10081, 10082, 10083; also called phloroglucinol reductase
rxn03555 | cis-2,3-dihydroxy-2,3-dihydro-p-cumate:NAD+ oxidoreductase | NAD + cis-2,3-Dihydroxy-2,3-dihydro-p-cumate <=> NADH + H+ + 2,3-Dihydroxy-p-cumate | EC 1.3.1.58; KEGG R05240; MetaCyc RXN-665; Rhea 23772, 23773, 23774, 23775; also called 2,3-dihydroxy-2,3-dihydro-p-cumate dehydrogenase
rxn03621 | cis-1,2-dihydroxy-1,2-dihydrodibenzothiophene:NAD+ oxidoreductase | NAD + cis-1,2-Dihydroxy-1,2-dihydrodibenzothiophene => NADH + H+ + 1,2-Dihydroxydibenzothiophene | EC 1.3.1.60; KEGG R05310; MetaCyc 1.3.1.60-RXN; Rhea 24188, 24189, 24190, 24191; also called dibenzothiophene dihydrodiol dehydrogenase
rxn03622 | pimeloyl-CoA:NAD+ oxidoreductase | NADH + H+ + 6-Carboxyhex-2-enoyl-CoA => NAD + Pimeloyl-CoA | EC 1.3.1.62; dG'0 -15.5 +/- 0.4 kcal/mol (eQuilibrator); KEGG R05311; MetaCyc 1.3.1.62-RXN; also called pimeloyl-CoA dehydrogenase
rxn03587 | cis-4,5-dihydroxycyclohexa-1(6),2-diene-1,2-dicarboxylate:NAD+ oxidoreductase | NAD + Phthalate-4,5-cis-dihydrodiol <=> NADH + H+ + 4,5-Dihydroxyphthalate | EC 1.3.1.64; KEGG R05275; MetaCyc 1.3.1.64-RXN; Rhea 13837, 13838, 13839, 13840; also called cis-4,5-dihydroxycyclohexa-1(6),2-diene-1,2-dicarboxylate:NAD+; phthalate 4,5-cis-dihydrodiol dehydrogenase
rxn03623 | 5,6-dihydroxy-3-methyl-2-oxo-1,2-dihydroquinoline:NAD+ oxidoreductase | NAD + 5,6-Dihydroxy-3-methyl-2-oxo-1,2,5,6-tetrahydroquinoline => NADH + H+ + 5,6-Dihydroxy-3-methyl-2-oxo-1,2-dihydroquinoline | EC 1.3.1.65; KEGG R05312; MetaCyc RXN-643; Rhea 24556, 24557, 24558, 24559; also called 5,6-dihydroxy-3-methyl-2-oxo-1,2,5,6-tetrahydroquinoline dehydrogenase; 5,6-dihydroxy-3-methyl-2-oxo-1,2,5,6-tetrahydroquinoline:NAD+ oxidoreductase; 5,6-dihydroxy-3-methyl-2-oxo-1,2-dihydroquinoline:NAD+
rxn03624 | cis-1,2-Dihydro-3-ethylcatechol:NAD+ oxidoreductase | NAD + cis-1,2-Dihydro-3-ethylcatechol => NADH + H+ + 3-Ethylcatechol | EC 1.3.1.66; KEGG R05313; MetaCyc 1.3.1.66-RXN; Rhea 18101, 18102, 18103, 18104; also called cis-dihydroethylcatechol dehydrogenase
rxn03604 | cis-1,2-Dihydroxy-4-methylcyclohexa-3,5-diene-1-carboxylate:NAD+ oxidoreductase (decarboxylating) | NAD + 4-Methylcyclohexa-3,5-diene-1,2-cis-diol-1-carboxylic acid => NADH + CO2 + 4-Methylcatechol | EC 1.3.1.67; KEGG R05292; MetaCyc 1.3.1.67-RXN; BiGG DH4MCHCDH; also called 1,2-dihydrodihydroxybenzoate dehydrogenase; cis-1,2-Dihydroxy-4-methylcyclohexa-3,5-diene-1-carboxylate:NAD+; cis-1,2-dihydroxy-4-methylcyclohexa-3,5-diene-1-carboxylate dehydrogenase; cis-1,2-dihydroxy-4-methylcyclohexa-3,5-diene-1-carboxylate:NAD(P)+ oxidoreductase (decarboxylating)
rxn03605 | cis-1,2-Dihydroxy-4-methylcyclohexa-3,5-diene-1-carboxylate:NADP+ oxidoreductase (decarboxylating) | NADP + 4-Methylcyclohexa-3,5-diene-1,2-cis-diol-1-carboxylic acid => NADPH + CO2 + 4-Methylcatechol | EC 1.3.1.67; KEGG R05293; MetaCyc 1.3.1.67-RXN; also called cis-1,2-Dihydroxy-4-methylcyclohexa-3,5-diene-1-carboxylate:NADP+; cis-1,2-dihydroxy-4-methylcyclohexa-3,5-diene-1-carboxylate dehydrogenase; cis-1,2-dihydroxy-4-methylcyclohexa-3,5-diene-1-carboxylate:NAD(P)+ oxidoreductase (decarboxylating); oxidoreductase (decarboxylating)
rxn17222 | cis-1,2-dihydroxy-4-methylcyclohexa-3,5-diene-1-carboxylate:NAD(P)+ oxidoreductase (decarboxylating) | 4-Methylcyclohexa-3,5-diene-1,2-cis-diol-1-carboxylic acid + NAD-P-OR-NOP <=> CO2 + 4-Methylcatechol + NADH-P-OR-NOP | EC 1.3.1.67; MetaCyc 1.3.1.67-RXN; also called cis-1,2-dihydroxy-4-methylcyclohexa-3,5-diene-1-carboxylate dehydrogenase
rxn03625 | 1,2-Dihydroxy-6-methylcyclohexa-3,5-dienecarboxylate:NAD+ oxidoreductase (decarboxylating) | NAD + 1,2-Dihydroxy-6-methylcyclohexa-3,5-dienecarboxylate => NADH + CO2 + 3-Methylcatechol | EC 1.3.1.68; KEGG R05314; MetaCyc 1.3.1.68-RXN; Rhea 15657, 15658, 15659, 15660; also called 1,2-Dihydroxy-6-methylcyclohexa-3,5-dienecarboxylate:NAD+; 1,2-dihydroxy-6-methylcyclohexa-3,5-dienecarboxylate dehydrogenase; oxidoreductase (decarboxylating)
rxn03972 | dihydrozeatin:NADP oxidoreductase | NADPH + H+ + Zeatin => NADP + Dihydrozeatin | EC 1.3.1.69; dG'0 -14.7 +/- 0.5 kcal/mol (eQuilibrator); KEGG R05702; MetaCyc ZEATIN-REDUCTASE-RXN; also called dihydrozeatin:NADP+ oxidoreductase; zeatin reductase
rxn03911 | 4,4-dimethyl-5a-cholesta-8,24-dien-3b-ol:NADP+ D14-oxidoreductase | NADP + 14-Demethyllanosterol <=> NADPH + H+ + 4,4-Dimethyl-5alpha-cholesta-8,14,24-trien-3beta-ol | EC 1.3.1.70; KEGG R05639; MetaCyc 1.3.1.70-RXN, RXN66-306; Rhea 18561, 18562, 18563, 18564; also called 14-demethyllanosterol delta14 reductase; 4,4-dimethyl-5alpha-cholesta-8,24-dien-3beta-ol:NADP+ delta14-oxidoreductase
rxn07314 | R07483 | NADPH + H+ + delta8,14 -Sterol <=> NADP + 4alpha-Methylfecosterol | EC 1.3.1.70; KEGG R07483; MetaCyc RXN-4144; also called 4alpha-methyl-5alpha-ergosta-8,14,24(28)-trien-3beta-ol delta14 reductase
rxn26788 | RXN66-14.c | NADPH + H+ + 4,4-dimethyl-5-alpha-cholesta-8,14-dien-3-beta-ol <=> NADP + 4,4-Dimethyl-5alpha-cholesta-8-en-3beta-ol | EC 1.3.1.70; MetaCyc RXN66-14; Rhea 46812, 46813, 46814, 46815
rxn26789 | RXN66-14.n | NADPH + H+ + 4,4-dimethyl-5-alpha-cholesta-8,14-dien-3-beta-ol <=> NADP + 4,4-Dimethyl-5alpha-cholesta-8-en-3beta-ol | EC 1.3.1.70; MetaCyc RXN66-14; Rhea 46812, 46813, 46814, 46815; obsolete duplicate of rxn26788
rxn26898 | RXN66-306.n | NADPH + H+ + 4,4-Dimethyl-5alpha-cholesta-8,14,24-trien-3beta-ol <=> NADP + 14-Demethyllanosterol | EC 1.3.1.70; KEGG R05639; MetaCyc 1.3.1.70-RXN, RXN66-306; Rhea 18561, 18562, 18563, 18564; also called 14-demethyllanosterol delta14 reductase; 4,4-dimethyl-5a-cholesta-8,24-dien-3b-ol:NADP+ D14-oxidoreductase; 4,4-dimethyl-5alpha-cholesta-8,24-dien-3beta-ol:NADP+ delta14-oxidoreductase; obsolete duplicate of rxn03911, rxn37890
rxn31709 | 4,4-dimethyl-5a-cholesta-8,24-dien-3b-ol:NADP+ D14-oxidoreductase | NADP + 14-Demethyllanosterol => NADPH + ADP + 4,4-Dimethyl-5alpha-cholesta-8,14,24-trien-3beta-ol | EC 1.3.1.70; not balanced as written (MI:C:10/H:11/N:5/O:10/P:2|CI:-4)
rxn37890 | RXN66-306.e | NADPH + H+ + 4,4-Dimethyl-5alpha-cholesta-8,14,24-trien-3beta-ol <=> NADP + 14-Demethyllanosterol | EC 1.3.1.70; KEGG R05639; MetaCyc 1.3.1.70-RXN, RXN66-306; Rhea 18561, 18562, 18563, 18564; also called 14-demethyllanosterol delta14 reductase; 4,4-dimethyl-5a-cholesta-8,24-dien-3b-ol:NADP+ D14-oxidoreductase; 4,4-dimethyl-5alpha-cholesta-8,24-dien-3beta-ol:NADP+ delta14-oxidoreductase; obsolete duplicate of rxn03911, rxn26898
rxn03913 | ergosterol:NADP+ Delta24(24(1))-oxidoreductase | NADPH + H+ + 5,7,22,24(28)-Ergostatetraenol => NADP + Ergosterol | EC 1.3.1.71; dG'0 -15.4 +/- 0.4 kcal/mol (eQuilibrator); KEGG R05641; MetaCyc 1.3.1.71-RXN; BiGG C24STRer, ERG4; Rhea 18501, 18502, 18503, 18504; also called C-s24 sterol reductase; Delta(24(24(1)))-sterol reductase; delta24(241)-sterol reductase; ergosterol:NADP+ D24(241)-oxidoreductase
rxn06450 | rxn06450 | Ergosterol + A <=> 2 H+ + 5,7,22,24(28)-Ergostatetraenol + AH2 | EC 1.3.1.71; not balanced as written (MI:N:-1/R:-1|CI:2)
rxn17223 | delta24(241)-sterol reductase | NADPH + H+ + 5,7,22,24(28)-Ergostatetraenol => NADP + Ergosterol | EC 1.3.1.71; dG'0 -15.4 +/- 0.4 kcal/mol (eQuilibrator); KEGG R05641; MetaCyc 1.3.1.71-RXN; BiGG C24STRer, ERG4; Rhea 18501, 18502, 18503, 18504; also called C-s24 sterol reductase; Delta(24(24(1)))-sterol reductase; ergosterol:NADP+ D24(241)-oxidoreductase; ergosterol:NADP+ Delta24(24(1))-oxidoreductase; obsolete duplicate of rxn03913
rxn01063 | cholesterol:NADP+ Delta24-oxidoreductase | NADPH + H+ + Desmosterol => NADP + Cholesterol | EC 1.3.1.72; dG'0 -14.7 +/- 0.5 kcal/mol (eQuilibrator); KEGG R01457; MetaCyc RXN66-28; Rhea 36391, 36392, 36393, 36394
rxn02618 | lanosterol delta24-reductase | NADPH + H+ + Lanosterol => NADP + 24,25-Dihydrolanosterol | EC 1.3.1.72; dG'0 -14.7 +/- 0.5 kcal/mol (eQuilibrator); KEGG R03689; MetaCyc RXN66-10; Rhea 33919, 33920, 33921, 33922
rxn03007 | R07498 | NADPH + H+ + Zymosterol => NADP + Zymostenol | EC 1.3.1.72; KEGG R07498; Rhea 36399, 36400, 36401, 36402
rxn03973 | lanosterol D24-reductase | NADPH + H+ + 5alpha-Cholesta-7,24-dien-3beta-ol => NADP + Lathosterol | EC 1.3.1.72; KEGG R05703; MetaCyc 1.3.1.72-RXN, RXN66-321; Rhea 13685, 13686, 13687, 13688; also called delta24-sterol reductase; lanosterol delta24-reductase; sterol:NADP+ delta24-oxidoreductase
rxn07319 | R07488 | NADPH + H+ + Isofucosterol <=> NADP + Sitosterol | EC 1.3.1.72; KEGG R07488
rxn07324 | R07493 | NADPH + H+ + 24-Methylenecholesterol => NADP + Campesterol | EC 1.3.1.72; dG'0 -15.4 +/- 0.4 kcal/mol (eQuilibrator); KEGG R07493; MetaCyc RXN-20131
rxn07329 | rxn07329 | NADPH + Zymostenol => NADP + 3 H+ + Zymosterol | EC 1.3.1.72; not balanced as written (CI:-4)
rxn07338 | rxn07338 | NADPH + Provitamin D3 => NADP + 3 H+ + 7-Dehydrodesmosterol | EC 1.3.1.72; not balanced as written (CI:-4)
rxn11681 | R07499 | NADPH + H+ + 14-Demethyllanosterol => NADP + 4,4-Dimethyl-5alpha-cholesta-8-en-3beta-ol | EC 1.3.1.72; dG'0 -14.7 +/- 0.5 kcal/mol (eQuilibrator); KEGG R07499; MetaCyc RXN-20119; Rhea 46856, 46857, 46858, 46859
rxn11682 | R07507 | NADPH + H+ + 7-Dehydrodesmosterol => NADP + Provitamin D3 | EC 1.3.1.72; dG'0 -14.7 +/- 0.5 kcal/mol (eQuilibrator); KEGG R07507; Rhea 36395, 36396, 36397, 36398
rxn26890 | RXN66-28.r | NADPH + H+ + Desmosterol => NADP + Cholesterol | EC 1.3.1.72; dG'0 -14.7 +/- 0.5 kcal/mol (eQuilibrator); KEGG R01457; MetaCyc RXN66-28; Rhea 36391, 36392, 36393, 36394; also called cholesterol:NADP+ Delta24-oxidoreductase; obsolete duplicate of rxn01063
rxn31710 | lanosterol D24-reductase | NADP + Lathosterol => NADPH + ADP + 5alpha-Cholesta-7,24-dien-3beta-ol | EC 1.3.1.72; not balanced as written (MI:C:10/H:11/N:5/O:10/P:2|CI:-4)
rxn32309 | - | NADPH + H+ + delta5-Avenasterol => NADP + Sitosterol | EC 1.3.1.72; dG'0 -14.7 +/- 0.5 kcal/mol (eQuilibrator); KEGG R07488; MetaCyc RXN-20132
rxn33208 | - | NADPH + H+ + 24-Methylenecholesterol => NADP + Campesterol | EC 1.3.1.72; dG'0 -15.4 +/- 0.4 kcal/mol (eQuilibrator); KEGG R07493; MetaCyc RXN-20131; obsolete duplicate of rxn07324
rxn04109 | 17-O-acetylnorajmaline:NADP+ oxidoreductase | NADP + 17-O-Acetylnorajmaline <=> NADPH + H+ + 1,2-Dihydrovomilenine | EC 1.3.1.73; KEGG R05879; MetaCyc 1.3.1.73-RXN; Rhea 12320, 12321, 12322, 12323; also called 1,2-dihydrovomilenine reductase
rxn07246 | n-alkanal:NAD+ 2-oxidoreductase | NAD + n-Alkanal <=> NADH + H+ + Alk-2-enal | EC 1.3.1.74; KEGG R07349; not balanced as written (CPDFORMERROR)
rxn22056 | n-alkanal:NAD(P)+ 2-oxidoreductase | NAD-P-OR-NOP + n-Alkanals <=> H+ + Alk-2-enals + NADH-P-OR-NOP | EC 1.3.1.74; MetaCyc RXN-11696; also called 2-alkenal reductase; NAD(P)H-dependent alkenal/one oxidoreductase; NADPH:2-alkenal alpha,beta-hydrogenase
rxn37089 | n-alkanal:NAD(P)+ 2-oxidoreductase | NADPH + H+ + Leaf aldehyde => NADP + hexanal | EC 1.3.1.74; dG'0 -15.5 +/- 0.4 kcal/mol (eQuilibrator); MetaCyc RXN-11696; Rhea 50776, 50777, 50778, 50779; also called 2-alkenal reductase; NAD(P)H-dependent alkenal/one oxidoreductase; NADPH:2-alkenal alpha,beta-hydrogenase
rxn37090 | n-alkanal:NAD(P)+ 2-oxidoreductase | NADH + H+ + Leaf aldehyde => NAD + hexanal | EC 1.3.1.74; dG'0 -15.5 +/- 0.4 kcal/mol (eQuilibrator); MetaCyc RXN-11696; also called 2-alkenal reductase; NAD(P)H-dependent alkenal/one oxidoreductase; NADPH:2-alkenal alpha,beta-hydrogenase
rxn04159 | chlorophyllide-a:NADP+ oxidoreductase | NADPH + H+ + Divinyl chlorophyllide a <=> NADP + Chlorophyllide | EC 1.3.1.75; KEGG R06272; MetaCyc RXN-5286; also called 4VCR; [4-vinyl]chlorophyllide a reductase; divinyl chlorophyllide a 8-vinyl-reductase
rxn04705 | chlorophyllide-a:NADP+ oxidoreductase | NADPH + H+ + Divinylprotochlorophyllide <=> NADP + Protochlorophyllide | EC 1.3.1.75; KEGG R06896
rxn26528 | RXN1F-72.c | NADPH + H+ + Divinylprotochlorophyllide <=> NADP + monovinyl protochlorophyllide a | EC 1.3.1.75; MetaCyc RXN1F-72
rxn28310 | RXN-5286.d | NADP + Chlorophyllide <=> NADPH + H+ + Divinyl chlorophyllide a | EC 1.3.1.75; KEGG R06272; MetaCyc RXN-5286; also called 4VCR; [4-vinyl]chlorophyllide a reductase; chlorophyllide-a:NADP+ oxidoreductase; divinyl chlorophyllide a 8-vinyl-reductase; obsolete duplicate of rxn04159
rxn28812 | RXN1F-72.d | NADPH + H+ + Divinylprotochlorophyllide <=> NADP + monovinyl protochlorophyllide a | EC 1.3.1.75; MetaCyc RXN1F-72; obsolete duplicate of rxn26528
rxn34015 | 3,8-divinyl protochlorophyllide 8-vinyl reductase | NADPH + 2 H+ + Divinylprotochlorophyllide <=> NADP + Monovinyl Chlorophyllide | EC 1.3.1.75; not balanced as written (CPDFORMERROR)
rxn44224 | unnamed reaction | NADPH + H+ => NADP + Chlorophyllide | EC 1.3.1.75; MetaCyc RXN-5286; not balanced as written (MI:C:-35/H:-31/Mg:-1/N:-4/O:-5|CI:1)
rxn02774 | S-Adenosyl-L-methionine:uroporphyrin-III C-methyltransferase | NAD + Precorrin 2 <=> NADH + 2 H+ + Sirohydrochlorin | EC 1.3.1.76; KEGG R03947; MetaCyc DIMETHUROPORDEHYDROG-RXN; BiGG SHCHD2; Rhea 15613, 15614, 15615, 15616; also called CysG; Met8p; SirC; precorrin-2 dehydrogenase
rxn04396 | dihydroflavonol 4-reductase (dihydrokaempferol 4-reductase) family (BAN) | 2 NADP + 6 H+ + Pelargonidin <=> 2 NADPH + epi-Afzelechin | EC 1.3.1.77; also called flavan-3-ol:NADP+ oxidoreductase; not balanced as written (CI:-8)
rxn04397 | dihydroflavonol 4-reductase (dihydrokaempferol 4-reductase) family (BAN) | 2 NADP + 7 H+ + IdB 1027 <=> 2 NADPH + (-)-Epicatechin | EC 1.3.1.77; also called flavan-3-ol:NADP+ oxidoreductase; not balanced as written (CI:-8)
rxn04398 | dihydroflavonol 4-reductase (dihydrokaempferol 4-reductase) family (BAN) | 2 NADP + 7 H+ + Ephdine <=> 2 NADPH + (-)-Epigallocatechin | EC 1.3.1.77; also called flavan-3-ol:NADP+ oxidoreductase; not balanced as written (CI:-8)
rxn07248 | flavan-3-ol:NAD+ oxidoreductase | 2 NAD + Favan-3-ol <=> 2 NADH + 2 H+ + Anthocyanidin | EC 1.3.1.77; KEGG R07351
rxn07249 | flavan-3-ol:NADP+ oxidoreductase | 2 NADP + Favan-3-ol <=> 2 NADPH + 2 H+ + Anthocyanidin | EC 1.3.1.77; KEGG R07352
rxn11670 | flavan-3-ol:NADP+ oxidoreductase | 2 NADP + epi-Afzelechin <=> 2 NADPH + 2 H+ + Pelargonidin | EC 1.3.1.77; KEGG R06541; MetaCyc 1.3.1.77-RXN, RXN-9724; also called AtANR; MtANR; anthocyanidin reductase; flavan-3-ol:NAD(P)+ oxidoreductase
rxn11671 | flavan-3-ol:NADP+ oxidoreductase | 2 NADP + (-)-Epicatechin <=> 2 NADPH + 3 H+ + IdB 1027 | EC 1.3.1.77; KEGG R06542; MetaCyc 1.3.1.77-RXN, RXN-9725; also called AtANR; MtANR; anthocyanidin reductase; flavan-3-ol:NAD(P)+ oxidoreductase
rxn11672 | flavan-3-ol:NADP+ oxidoreductase | 2 NADP + (-)-Epigallocatechin <=> 2 NADPH + 3 H+ + Ephdine | EC 1.3.1.77; KEGG R06543; MetaCyc 1.3.1.77-RXN, RXN-9723; also called AtANR; MtANR; anthocyanidin reductase; flavan-3-ol:NAD(P)+ oxidoreductase
rxn17224 | anthocyanidin reductase | Flavan-3-ols + 2 NAD-P-OR-NOP <=> H+ + Anthocyanidins + 2 NADH-P-OR-NOP | EC 1.3.1.77; MetaCyc 1.3.1.77-RXN; also called AtANR; MtANR; flavan-3-ol:NAD(P)+ oxidoreductase; not balanced as written (MI:H:1/O:-1/R:-1)
rxn21054 | RXN-9723.c | 5 H+ + Ephdine <=> (-)-Epigallocatechin | EC 1.3.1.77; MetaCyc RXN-10693, RXN-9723; not balanced as written (CI:-4)
rxn21055 | RXN-9724.c | 4 H+ + Pelargonidin <=> epi-Afzelechin | EC 1.3.1.77; MetaCyc RXN-10693, RXN-9724; not balanced as written (CI:-4)
rxn35642 | anthocyanidin reductase | 2 NADP + (+)-Gallocatechin <=> 2 NADPH + 3 H+ + Ephdine | EC 1.3.1.77; MetaCyc 1.3.1.77-RXN; also called AtANR; MtANR; flavan-3-ol:NAD(P)+ oxidoreductase
rxn35643 | anthocyanidin reductase | 2 NAD + (+)-Gallocatechin <=> 2 NADH + 3 H+ + Ephdine | EC 1.3.1.77; MetaCyc 1.3.1.77-RXN; also called AtANR; MtANR; flavan-3-ol:NAD(P)+ oxidoreductase
rxn35644 | anthocyanidin reductase | 2 NAD + (-)-Epigallocatechin <=> 2 NADH + 3 H+ + Ephdine | EC 1.3.1.77; MetaCyc 1.3.1.77-RXN; also called AtANR; MtANR; flavan-3-ol:NAD(P)+ oxidoreductase
rxn35645 | anthocyanidin reductase | 2 NAD + epi-Afzelechin <=> 2 NADH + 2 H+ + Pelargonidin | EC 1.3.1.77; MetaCyc 1.3.1.77-RXN; also called AtANR; MtANR; flavan-3-ol:NAD(P)+ oxidoreductase
rxn35646 | anthocyanidin reductase | 2 NADP + Cianidanol <=> 2 NADPH + 3 H+ + IdB 1027 | EC 1.3.1.77; MetaCyc 1.3.1.77-RXN; also called AtANR; MtANR; flavan-3-ol:NAD(P)+ oxidoreductase
rxn35647 | anthocyanidin reductase | 2 NAD + Cianidanol <=> 2 NADH + 3 H+ + IdB 1027 | EC 1.3.1.77; MetaCyc 1.3.1.77-RXN; also called AtANR; MtANR; flavan-3-ol:NAD(P)+ oxidoreductase
rxn35648 | anthocyanidin reductase | 2 NADP + Afzelechin <=> 2 NADPH + 2 H+ + Pelargonidin | EC 1.3.1.77; MetaCyc 1.3.1.77-RXN; also called AtANR; MtANR; flavan-3-ol:NAD(P)+ oxidoreductase
rxn35649 | anthocyanidin reductase | 2 NAD + Afzelechin <=> 2 NADH + 2 H+ + Pelargonidin | EC 1.3.1.77; MetaCyc 1.3.1.77-RXN; also called AtANR; MtANR; flavan-3-ol:NAD(P)+ oxidoreductase
rxn35650 | anthocyanidin reductase | 2 NAD + (-)-Epicatechin <=> 2 NADH + 3 H+ + IdB 1027 | EC 1.3.1.77; MetaCyc 1.3.1.77-RXN; also called AtANR; MtANR; flavan-3-ol:NAD(P)+ oxidoreductase
rxn00526 | L-arogenate:NADP+ oxidoreductase | NADP + Pretyrosine => NADPH + CO2 + L-Tyrosine | EC 1.3.1.78, 1.3.1.79; KEGG R00733; MetaCyc RXN-5682; Rhea 15417, 15418, 15419, 15420; also called L-arogenate:NADP+ oxidoreductase (decarboxylating); TyrAAT1; TyrAAT2; TyrAa
rxn24109 | arogenic dehydrogenase (ambiguous) | NADP + Pretyrosine => NADPH + CO2 + L-Tyrosine | EC 1.3.1.78, 1.3.1.79; KEGG R00733; MetaCyc RXN-5682; Rhea 15417, 15418, 15419, 15420; also called L-arogenate:NADP+ oxidoreductase; L-arogenate:NADP+ oxidoreductase (decarboxylating); TyrAAT1; TyrAAT2; obsolete duplicate of rxn00526
rxn45724 | unnamed reaction | Pretyrosine + NAD-P-OR-NOP <=> CO2 + L-Tyrosine + NADH-P-OR-NOP | EC 1.3.1.79; MetaCyc RXN-14476
rxn15900 | primary fluorescent chlorophyll catabolite:NADP+ oxidoreductase | NADPH + Red chlorophyll catabolite => NADP + Primary fluorescent chlorophyll catabolite | EC 1.3.1.80; KEGG R09032; MetaCyc RXN-7741; also called RCC reductase; RCCR; red Chl catabolite reductase; red chlorophyll catabolite reductase
rxn24417 | primary fluorescent chlorophyll catabolite:NADP+ oxidoreductase | NADPH + Red chlorophyll catabolite => NADP + Primary fluorescent chlorophyll catabolite | EC 1.3.1.80; KEGG R09032; MetaCyc RXN-7741; also called RCC reductase; RCCR; red Chl catabolite reductase; red chlorophyll catabolite reductase; obsolete duplicate of rxn15900
rxn04281 | (-)-menthone:NADP+ oxidoreductase | l-Menthone => 2 H+ + Pulegone | EC 1.3.1.81; KEGG R06419; MetaCyc RXN-5163; also called (+)-pulegone reductase; not balanced as written (CI:-2)
rxn04282 | (+)-Pulegone reductase | (+)-Isomenthone => 2 H+ + Pulegone | EC 1.3.1.81; KEGG R06420; MetaCyc RXN-5164; also called (-)-menthone:NADP+ oxidoreductase; not balanced as written (CI:-2)
rxn39716 | (+)-Pulegone reductase | NADPH + H+ + Pulegone <=> NADP + (+)-Isomenthone | EC 1.3.1.81; dG'0 -1.4 +/- 0.7 kcal/mol (eQuilibrator); KEGG R06420; MetaCyc RXN-5164; Rhea 25645, 25646, 25647, 25648
rxn14271 | (+)-cis-isopulegone:NADP+ oxidoreductase | NADPH + H+ + Isopiperitenone <=> NADP + (+)-cis-Isopulegone | EC 1.3.1.82; dG'0 1.3 +/- 0.7 kcal/mol (eQuilibrator); KEGG R06417; MetaCyc RXN-5161; also called (-)-isopiperitenone reductase
rxn39714 | (+)-cis-isopulegone:NADP+ oxidoreductase | NADPH + H+ + (-)-Isopiperitenone <=> NADP + (+)-cis-Isopulegone | EC 1.3.1.82; dG'0 1.3 +/- 0.7 kcal/mol (eQuilibrator); KEGG R06417; MetaCyc RXN-5161; Rhea 25649, 25650, 25651, 25652
rxn01487 | geranylgeranyl reductase | 3 NADPH + 3 H+ + Geranylgeranyl diphosphate => 3 NADP + Phytyl diphosphate | EC 1.3.1.83; KEGG R02063; MetaCyc RXN-10625; also called CHL P; geranylgeranyl diphosphate reductase; geranylgeranyl-diphosphate:NADP+ oxidoreductase
rxn20986 | geranylgeranyl reductase | 3 NADPH + 3 H+ + Geranylgeranyl diphosphate => 3 NADP + Phytyl diphosphate | EC 1.3.1.83; KEGG R02063; MetaCyc RXN-10625; also called CHL P; geranylgeranyl diphosphate reductase; geranylgeranyl-diphosphate:NADP+ oxidoreductase; obsolete duplicate of rxn01487
rxn16150 | ethylmalonyl-CoA:NADP+ oxidoreductase (decarboxylating) | NADP + Ethylmalonyl-CoA <=> NADPH + CO2 + Crotonyl-CoA | EC 1.3.1.85; KEGG R09291; MetaCyc RXN-8957; Rhea 28082, 28083, 28084, 28085; also called (2S)-ethylmalonyl-CoA:NADP+ oxidoreductase (decarboxylating); CCR; crotonyl-CoA carboxylase/reductase; crotonyl-CoA reductase (carboxylating)
rxn43157 | unnamed reaction | NADP + L-methylmalonyl-CoA <=> NADPH + CO2 + Acrylyl-CoA | EC 1.3.1.85; MetaCyc RXN-18384
rxn04599 | 3-(cis-5,6-dihydroxycyclohexa-1,3-dien-1-yl)propanoate:NAD+ oxidoreductase | NAD + cis-3-(3-carboxyethyl)-3,5-cyclohexadiene-1,2-diol => NADH + H+ + 2,3-Dihydroxyphenylpropanoate | EC 1.3.1.87; KEGG R06784; MetaCyc PHENPRODIOLDEHYDROG-RXN; BiGG DHPPD; Rhea 25062, 25063, 25064, 25065; also called 2,3-dihydroxy-2,3-dihydro-phenylpropionate dehydrogenase; 2,3-dihydroxyphenylpropionate dehydrogenase; 3-(cis-5,6-dihydroxycyclohexa-1,3-dien-1-yl)propanoate dehydrogenase; cis-dihydrodiol dehydrogenase
rxn04600 | (2E)-3-(cis-5,6-dihydroxycyclohexa-1,3-dien-1-yl)prop-2-enoate:NAD+ oxidoreductase | NAD + cis-3-(3-Carboxyethenyl)-3,5-cyclohexadiene-1,2-diol => NADH + H+ + 2,3-dihydroxicinnamic acid | EC 1.3.1.87; KEGG R06785; MetaCyc RXN-12071; Rhea 25066, 25067, 25068, 25069; also called 2,3-dihydroxy-2,3-dihydro-phenylpropionate dehydrogenase; 3-(cis-5,6-dihydroxycyclohexa-1,3-dien-1-yl)propanoate dehydrogenase; 3-(cis-5,6-dihydroxycyclohexa-1,3-dien-1-yl)propanoate:NAD+ oxidoreductase; cis-dihydrodiol dehydrogenase
rxn22917 | tRNA-dihydrouridine16/17 synthase [NAD(P)+] | 56-Dihydrouracil16-in-tRNAs + NAD-P-OR-NOP <=> H+ + NADH-P-OR-NOP + Uracil16-in-tRNAs | EC 1.3.1.88; MetaCyc RXN-12454; also called Dus1p; tRNA-5,6-dihydrouracil16/17:NAD(P)+ oxidoreductase; tRNA-dihydrouridine synthase 1
rxn22918 | tRNA-dihydrouridine16/17 synthase [NAD(P)+] | 56-Dihydrouracil17-in-tRNAs + NAD-P-OR-NOP <=> H+ + NADH-P-OR-NOP + Uracil17-in-tRNAs | EC 1.3.1.88; MetaCyc RXN-12455; also called Dus1p; tRNA-5,6-dihydrouracil16/17:NAD(P)+ oxidoreductase; tRNA-dihydrouridine synthase 1
rxn22920 | tRNA-dihydrouridine synthase 3 | 56-Dihydrouracil47-in-tRNAs + NAD-P-OR-NOP <=> H+ + NADH-P-OR-NOP + Uracil47-in-tRNAs | EC 1.3.1.89; MetaCyc RXN-12457; also called Dus3p; tRNA-5,6-dihydrouracil47:NAD(P)+ oxidoreductase; tRNA-dihydrouridine47 synthase [NAD(P)+]
rxn22935 | tRNA-dihydrouridine20a/20b synthase [NAD(P)+] | 56-Dihydrouracil20a-in-tRNAs + NAD-P-OR-NOP <=> H+ + NADH-P-OR-NOP + Uracil20a-in-tRNAs | EC 1.3.1.90; MetaCyc RXN-12475; also called Dus4p; tRNA-5,6-dihydrouracil20a/20b:NAD(P)+ oxidoreductase
rxn22936 | tRNA-dihydrouridine20a/20b synthase [NAD(P)+] | 56-Dihydrouracil20b-in-tRNAs + NAD-P-OR-NOP <=> H+ + NADH-P-OR-NOP + Uracil20b-in-tRNAs | EC 1.3.1.90; MetaCyc RXN-12476; also called Dus4p; tRNA-5,6-dihydrouracil20a/20b:NAD(P)+ oxidoreductase
rxn22919 | tRNA-dihydrouridine20 synthase [NAD(P)+] | 56-Dihydrouracil20-in-tRNAs + NAD-P-OR-NOP <=> H+ + NADH-P-OR-NOP + Uracil20-in-tRNAs | EC 1.3.1.91; MetaCyc RXN-12456; also called Dus2p; tRNA-5,6-dihydrouracil20:NAD(P)+ oxidoreductase; tRNA-dihydrouridine synthase 2
rxn41107 | unnamed reaction | NADPH + H+ + (2E,7Z,10Z,13Z,16Z)-docosa-2,7,10,13,16-pentaenoyl-CoA => NADP + (7Z,10Z,13Z,16Z)-Docosatetraenoyl-CoA | EC 1.3.1.93; dG'0 -15.5 +/- 0.4 kcal/mol (eQuilibrator); MetaCyc RXN-16114; Rhea 39331, 39332, 39333, 39334
rxn25954 | RXN-9971.c | NADPH + H+ + di-trans, poly-cis-polyprenol (C80) <=> NADP + DOLICHOL | EC 1.3.1.94; MetaCyc RXN-9971
rxn40050 | propanoyl-CoA:NAD+ oxidoreductase | NADH + H+ + Acrylyl-CoA => NAD + Propionyl-CoA | EC 1.3.1.95; KEGG R10161; MetaCyc RXN-8568; Rhea 34471, 34472, 34473, 34474
rxn02062 | presqualene-diphosphate diphosphate-lyase (reducing, squalene-forming) | NADPH + H+ + Presqualene diphosphate => NADP + PPi + Supraene | EC 1.3.1.96, 2.5.1.21; KEGG R02872; MetaCyc RXN-13724, RXN66-281; BiGG ERG9_2; also called SQS; Squalene synthetase; farnesyl-diphosphate farnesyltransferase; farnesyl-diphosphate:farnesyl-diphosphate farnesyltransferase
rxn26891 | farnesyltransferase | NADPH + H+ + Presqualene diphosphate => NADP + PPi + Supraene | EC 1.3.1.96, 2.5.1.21; KEGG R02872; MetaCyc RXN-13724, RXN66-281; BiGG ERG9_2; also called SQS; Squalene synthetase; farnesyl-diphosphate farnesyltransferase; farnesyl-diphosphate:farnesyl-diphosphate farnesyltransferase; obsolete duplicate of rxn02062, rxn38677
rxn38677 | SQS | NADPH + H+ + Presqualene diphosphate => NADP + PPi + Supraene | EC 1.3.1.96, 2.5.1.21; KEGG R02872; MetaCyc RXN-13724, RXN66-281; BiGG ERG9_2; also called Squalene synthetase; farnesyl-diphosphate farnesyltransferase; farnesyl-diphosphate:farnesyl-diphosphate farnesyltransferase; farnesyltransferase; obsolete duplicate of rxn02062, rxn26891
rxn23549 | RXN-13291.c | NADPH + H+ + Presqualene diphosphate => NADP + PPi + C30 botryococcene | EC 1.3.1.97, 2.5.1.-; MetaCyc RXN-13291
rxn40071 | C30 botryococcene:NADP+ oxidoreductase | NADPH + H+ + Presqualene diphosphate => NADP + PPi + C30 Botryococcene | EC 1.3.1.97; KEGG R10194
rxn42507 | unnamed reaction | H+ + 8-Oxogeranial + NADH-P-OR-NOP <=> NAD-P-OR-NOP + (+)-cis,trans-nepetalactol | EC 1.3.1.99; MetaCyc RXN-14013
rxn43254 | unnamed reaction | NADPH + H+ + Chanoclavine-I aldehyde => NADP + (6R,7R)-N-methyl-7-(2-methyl-3-oxopropyl)-2-azatricyclo[6.3.1.04,12]dodeca-1(11),3,8(12),9-tetraen-6-aminium | EC 1.3.1.100; dG'0 -14.7 +/- 0.5 kcal/mol (eQuilibrator); MetaCyc RXN-13476; Rhea 35947, 35948, 35949, 35950
rxn40157 | 2,3-bis-(O-phytany)l-sn-glycerol 1-phosphate:NAD+ oxidoreductase | 8 NADH + 8 H+ + 2,3-Bis-O-(geranylgeranyl)glycerol 1-phosphate => 8 NAD + 2,3-Bis-(O-phytanyl)-sn-glycerol 1-phosphate | EC 1.3.1.101; KEGG R10325; Rhea 36039, 36040, 36041, 36042
rxn46348 | unnamed reaction | 8 NAD-P-OR-NOP + 2,3-Bis-(O-phytanyl)-sn-glycerol 1-phosphate <=> 8 H+ + 2,3-Bis-O-(geranylgeranyl)glycerol 1-phosphate + 8 NADH-P-OR-NOP | EC 1.3.1.101; MetaCyc RXN-14398
rxn07247 | n-alkanal:NADP+ 2-oxidoreductase | NADP + n-Alkanal <=> NADPH + H+ + Alk-2-enal | EC 1.3.1.102, 1.3.1.74; KEGG R07350; not balanced as written (CPDFORMERROR)
rxn43500 | unnamed reaction | NADP + n-Alkanals <=> NADPH + H+ + Alk-2-enals | EC 1.3.1.102; MetaCyc RXN-14535
rxn40222 | (S)-2-chloropropanoate:NADP+ oxidoreductase | NADPH + H+ + 2-Chloroacrylate => NADP + (S)-2-Chloropropanoate | EC 1.3.1.103; dG'0 -16.1 +/- 1.8 kcal/mol (dGPredictor); KEGG R10418; MetaCyc RXN-14536; Rhea 36591, 36592, 36593, 36594
rxn25670 | RXN-9565.c | NADPH + (2E)-2-butylidene-4-hydroxy-5-methyl-3(2H)-furanone <=> NADP + 2-butyl-4-hydroxy-5-methyl-3(2H)-furanone | EC 1.3.1.105; MetaCyc RXN-9565
rxn40347 | 4-hydroxy-2,5-dimethylfuran-3(2H)-one:NAD+ oxidoreductase | NADH + H+ + (2E)-ethylidene-4-hydroxy-5-methyl-3(2H)-furanone => NAD + 4-hydroxy-2,5-dimethyl-3(2H)-furanone | EC 1.3.1.105; dG'0 -14.4 +/- 1.5 kcal/mol (dGPredictor); KEGG R10592; Rhea 39115, 39116, 39117, 39118
rxn39513 | cobalt-precorrin-6B:NAD+ oxidoreductase | NADH + 2 H+ + Cobalt-precorrin 6 <=> NAD + Cobalt-precorrin 6B | EC 1.3.1.106; KEGG R05812; MetaCyc RXN-8765
rxn42789 | unnamed reaction | Dihydrochelirubine + NAD-P-OR-NOP <=> Chelirubine + NADH-P-OR-NOP | EC 1.3.1.107; MetaCyc RXN-15514
rxn46292 | unnamed reaction | 2 NAD + 2 Reduced-ferredoxins + 3-(3,4-dihydroxyphenyl)propanoyl-CoA <=> 2 NADH + Caffeoyl-CoA + 2 Oxidized-ferredoxins | EC 1.3.1.108; MetaCyc RXN-16702
rxn43619 | unnamed reaction | 2 NAD + Butyryl-CoA + 2 Reduced-ferredoxins <=> 2 NADH + Crotonyl-CoA + 2 Oxidized-ferredoxins | EC 1.3.1.109; MetaCyc RXN-16834
rxn47229 | unnamed reaction | 2 NAD + Lactate + 2 Reduced-ferredoxins <=> 2 NADH + Pyruvate + 2 Oxidized-ferredoxins | EC 1.3.1.110; MetaCyc RXN-16836
rxn40695 | unnamed reaction | 3 NADP + bacteriophaeophytin a <=> 3 NADPH + 3 H+ + geranylgeranyl-bacteriopheophytin | EC 1.3.1.111; MetaCyc RXN-17427
rxn40568 | unnamed reaction | 2 NADP + 2S-3S-Flavan-3-ols <=> 2 NADPH + 2 H+ + 3-OH-Anthocyanidins | EC 1.3.1.112; MetaCyc RXN-17717
rxn41475 | unnamed reaction | NADP + 2-isocapryloyl-3S-(phosphooxy)methyl-gamma-butyrolactone phosphate => NADPH + H+ + [4-(6-methylheptanoyl)-5-oxo-2H-furan-3-yl]methyl phosphate | EC 1.3.1.113; MetaCyc RXN-18612; Rhea 55144, 55145, 55146, 55147
rxn40619 | unnamed reaction | NAD + 3-oxochol-4-en-24-oyl-CoA <=> NADH + H+ + 3-oxo-delta4,6-7-deoxy-chenodeoxycholoyl-CoA | EC 1.3.1.114; MetaCyc RXN-17402
rxn19220 | BAI3OXO-OXRED-RXN.c | NAD + 3-oxo-choloyl-CoA <=> NADH + H+ + 3-oxo-delta4-cholyl-CoA | EC 1.3.1.115; MetaCyc BAI3OXO-OXRED-RXN
rxn45066 | unnamed reaction | NAD + 7beta-hydroxy-3-oxochol-24-oyl-CoA <=> NADH + H+ + 7beta-hydroxy-3-oxochol-4-en-24-oyl-CoA | EC 1.3.1.116; MetaCyc RXN-17416; Rhea 56668, 56669, 56670, 56671
rxn42744 | unnamed reaction | NADPH + H+ + 4-Coumaroyl-CoA => NADP + 4-hydroxydihydrocinnamoyl-CoA | EC 1.3.1.117; dG'0 -15.5 +/- 0.4 kcal/mol (eQuilibrator); MetaCyc RXN-11467; Rhea 56672, 56673, 56674, 56675